Automatic matches of the figure's words to Homo sapiens gene names (unchecked): ATR, CDK1, PCNA, RNASEH1, TIA1, FANCD2, BRCA1

Caption: The stalling of replication forks is sensed as replication stress and leads to the exposure of ssDNA, which is recognized by RPA. In response to replication stress, the ATR/Chk1 pathway inhibits Cdc25 in order to establish the G2/M checkpoint and prevent mitotic entry. In addition, the formation of GMGs is induced upon replication stress in late G2 and prophase nuclei. GMGs represent assemblies of TIAR together with components of the transcription, splicing, and replication machineries, possibly reflecting active transcription at sites of stalled replication. TIAR retains CDK1 in GMGs and contributes to CDK1 inhibition during G2/M checkpoint activation. APH, DNA polymerase inhibitor aphidicolin; ATR inhibitor ATRi (ETP‐46464); Chk1 inhibitors Go6976 and UCN‐01 (UCN).
Paper: TIAR marks nuclear G2/M transition granules and restricts CDK1 activity under replication stress. Vanesa Lafarga, et al. EMBO Rep. 2019 Jan;20(1):e46224. PMC6322364, F7
Pathway figure: TIAR marks nuclear G2/M transition granules and restricts CDK1 activity under replication stress
